favipiravir
Canis lupus familiaris, Comparative Toxicogenomics Database, MeSH C462182

Effects on cell and tissue processes:
- 2'-deoxyadenosine inhibits the reaction [favipiravir results in increased negative regulation of viral process], in Madin Darby Canine Kidney Cells (PMID 15728892)
- Adenine inhibits the reaction [favipiravir results in increased negative regulation of viral process], in Madin Darby Canine Kidney Cells (PMID 15728892)
- Adenosine inhibits the reaction [favipiravir results in increased negative regulation of viral process], in Madin Darby Canine Kidney Cells (PMID 15728892)
- Deoxyguanosine inhibits the reaction [favipiravir results in increased negative regulation of viral process], in Madin Darby Canine Kidney Cells (PMID 15728892)
- favipiravir results in increased negative regulation of viral process, in Madin Darby Canine Kidney Cells (PMID 15728892)
- Guanine inhibits the reaction [favipiravir results in increased negative regulation of viral process], in Madin Darby Canine Kidney Cells (PMID 15728892)
- Guanosine inhibits the reaction [favipiravir results in increased negative regulation of viral process], in Madin Darby Canine Kidney Cells (PMID 15728892)
- Hypoxanthine inhibits the reaction [favipiravir results in increased negative regulation of viral process], in Madin Darby Canine Kidney Cells (PMID 15728892)
- Inosine inhibits the reaction [favipiravir results in increased negative regulation of viral process], in Madin Darby Canine Kidney Cells (PMID 15728892)
